Pathway figure: Sirtuin roles in Hedgehog, Wnt/B‐catenin, and Notch stem cell signaling pathways
Paper: Sirtuins at the crossroads of stemness, aging, and cancer. Carol O'Callaghan, et al. Aging Cell. 2017 Dec;16(6):1208-1218. PMC5676072, F1
Possible Homo sapiens genes, matched automatically to the figure's text: CTNNB1, APC, GSK3B, SIRT2, DACT1, SIRT1, SFRP2, BCL6, BCOR, SIRT6

Caption: Schematic representation of sirtuin roles in Hedgehog, Wnt/β‐catenin, and Notch stem cell signaling pathways. By interacting with BCL6 and BCOR, Sirt1 represses Sonic Hedgehog effectors Gli1 and Gli2. Sirt1 promotes Wnt/β‐catenin signaling by deacetylating β‐catenin and FOXO transcription factors and by suppressing Wnt pathway antagonists SFRP2 and DACT1. Sirt2, however, inhibits β‐catenin signaling and downregulates expression of Wnt target genes, while Sirt6 represses Wnt target genes by interacting with LEF1 and deacetylating histone 3. With the focus on Notch pathway, Sirt1 deacetylates and destabilizes the NICD. Sirt1 also cooperates with LSD1 to repress Notch target genes. ADAMs, a disintegrin and metalloproteases; APC, adenomatous polyposis coli; CK1α, casein kinase 1α; CSL/RBPJ, CBF1 Suppressor of Hairless LAG‐1/recombination signal binding protein for immunoglobulin κ J region; Dvl, Disheveled; GSK3β, glycogen synthase kinase‐3β; LEF/TCF, lymphoid enhancer factor/T‐cell factor; LSD1, lysine demethylase 1A; LRP5/6, low‐density lipoprotein‐related proteins 5 and 6; NICD, Notch intracellular domain; SHH, Sonic Hedgehog; β‐cat, β‐catenin; γ‐sec, γ‐secretase.
